EC 1.6.5.6, p-benzoquinone reductase (NADPH) (SABIO-RK enzyme)
Other names: NADPH:p-benzoquinone oxidoreductase
Class: Oxidoreductases > Acting on NADH or NADPH > With a quinone or similar compound as acceptor

Reactions measured:
- H+ + NADPH + 1,4-Benzoquinone <-> NADP+ + Hydroquinone